Periodic genes peaking at 80 to 89% of the cell cycle
Schizosaccharomyces pombe, Cyclebase 3.0 (Santos et al. 2015, PMID:25378319)

Peak time is given as a percentage of the cycle, counted from cell division.

Parent terms: is a Cell-cycle periodic genes (top 500 by Cyclebase rank)

Genes (33):
- ain1 (alpha-actinin): (rank 453, peak 82%)
- apc15 (anaphase-promoting complex platform subcomplex scaffold subunit Apc15): (rank 120, peak 88%)
- apc2 (anaphase-promoting complex cullin family subunit Apc2): (rank 266, peak 83%)
- ark1 (aurora kinase): (rank 262, peak 85%)
- bir1 (survivin Bir1): (rank 449, peak 82%)
- cay1 (cactin): (rank 284, peak 85%)
- cdc1 (DNA-directed DNA polymerase delta subunit Cdc1): (rank 404, peak 84%)
- cnd1 (condensin complex non-SMC subunit Cnd1): (rank 360, peak 88%)
- gas1 (1,3-beta-glucanosyltransferase Gas1): (rank 23, peak 89%)
- gpi7 (GPI anchor biosynthesis protein Gpi7): (rank 308, peak 84%)
- gup1 (MBOAT family O-acyltransferase): (rank 119, peak 88%)
- klp6 (kinesin-8 family plus-end directed microtubule motor Klp6): (rank 90, peak 87%)
- knh1 (KRE9-like protein): (rank 383, peak 80%)
- lkh1 (dual-specificity): (rank 463, peak 86%)
- mdb1 (BRCT domain protein Mdb1): (rank 339, peak 80%)
- mis6 (centromere connector protein mis6): (rank 267, peak 89%)
- mrpl4 (mitochondrial 54S ribosomal protein uL29m): (rank 199, peak 86%)
- mtg2 (GTPase Mtg2): (rank 474, peak 84%)
- mug70 (protein mug70): (rank 126, peak 89%)
- mus81 (Holliday junction resolvase subunit Mus81): (rank 143, peak 89%)
- plo1 (Polo kinase Plo1): (rank 46, peak 85%)
- plr1 (pyridoxal reductase Plr1): (rank 368, peak 84%)
- pop2 (F-box/WD repeat protein Pop2): (rank 458, peak 82%)
- ppc1 (phosphopantothenate-cysteine ligase): (rank 202, peak 85%)
- rqt2 (ATP-dependent RNA helicase): (rank 357, peak 81%)
- set11 (ribosomal protein lysine methyltransferase Set11): (rank 406, peak 83%)
- SPOM_SPAC9.11 (uncharacterized protein): (rank 369, peak 84%)
- SPOM_SPCC11E10.09C (alpha-amylase-like protein): (rank 350, peak 89%)
- SPOM_SPCC1235.01 (uncharacterized protein): (rank 471, peak 86%)
- SPOM_SPCC576.02 (hydantoin racemase family protein): (rank 315, peak 89%)
- SPOM_SPCC663.09C (dehydrogenase): (rank 282, peak 89%)
- tas3 (RITS complex subunit 3): (rank 387, peak 85%)
- wdr8 (WD repeat-containing protein): (rank 84, peak 88%)
